exoA-ccpB
Bacillus subtilis 168, DBTBS 4.1

Genes
Genes Synonyms Direction Genome position Function COG ID
exoA
- 2310995..2311885 COG0258L
ccpB yyaG - 4196786..4197721 COG1609K

Operon evidence: Northern blotting
Reference: BSORF, Chauvaux S, et al. (1998), Shida T, et al. (1999)
Comments: Chauvaux et al. note that a ccpB-lacZ translational fusion was not expressed when only 183 nucleotides of upstream DNA were present, suggesting that ccpB is transcribed from a promoter further upstream. Chauvaux et al. propose an exoA-ccpB-yyaHI operon. SubtiList lists a potential terminator between exoA and ccpB. Microarray data show a small probability (0.06 Bayesian probability) that exoA and ccpB are in the same operon. Northern blotting, which was performed with an exoA probe only, show an exoA-ccpB transcript of about 2.0 kb (BSORF).

Promoters

Binding factor Regulation Location Absolute position Binding seq.(cis-element) Experimental evidence
SigG Promoter ND ND ND Salas-Pacheco JM, et al. (2005): NB RG DB

Terminator

No Data
